MNXR194128: reaction in the MetaNetX namespace

Reaction: 2 Fe(II)-[cytochrome b5] (MNXM1090125) + a (7Z,10Z,13Z,16Z,19Z)-docosapentaenoyl derivative (MNXM1133156) + O2 (MNXM735438) = 2 Fe(III)-[cytochrome b5] (MNXM1090126) + a (4Z,7Z,10Z,13Z,16Z,19Z)-docosahexaenoyl derivative (MNXM1133157) + 2 H2O (WATER)
Not balanced or not checked.
Compounds:
- Fe(II)-[cytochrome b5] (MNXM1090125; rheaG:10438)
- a (7Z,10Z,13Z,16Z,19Z)-docosapentaenoyl derivative (MNXM1133156; chebi:149499), C22H33O*, charge 0, SMILES [*]C(=O)CCCCC/C=C\C/C=C\C/C=C\C/C=C\C/C=C\CC
- O2 (MNXM735438; chebi:15379), O2, charge 0, SMILES O=O
- Fe(III)-[cytochrome b5] (MNXM1090126; rheaG:10439)
- a (4Z,7Z,10Z,13Z,16Z,19Z)-docosahexaenoyl derivative (MNXM1133157; chebi:149500), C22H31O*, charge 0, SMILES [*]C(=O)CC/C=C\C/C=C\C/C=C\C/C=C\C/C=C\C/C=C\CC
- H2O (WATER; mnx:WATER), H2O, charge 0, SMILES [H]O[H]

The same reaction in each source database:
- Rhea 63708: a (7Z,10Z,13Z,16Z,19Z)-docosapentaenoyl derivative + 2 Fe(II)-[cytochrome b5] + O2 + 2 H(+) = a (4Z,7Z,10Z,13Z,16Z,19Z)-docosahexaenoyl derivative + 2 Fe(III)-[cytochrome b5] + 2 H2O
